Organism: Thioalkalivibrio sulfidiphilus (strain HL-EbGR7)

Sub-pathway: precorrin-2 from uroporphyrinogen III
Step 1 of 1: Siroheme synthase, gene cysG (Tgr7_2173), UniProt B8GUD3, EC 2.1.1.107, 1.3.1.76, 4.99.1.4
  uroporphyrinogen III + 2 S-adenosyl-L-methionine = precorrin-2 + 2 S-adenosyl-L-homocysteine + H(+) [RHEA:32459]
  precorrin-2 + NAD(+) = sirohydrochlorin + NADH + 2 H(+) [RHEA:15613]
  siroheme + 2 H(+) = sirohydrochlorin + Fe(2+) [RHEA:24360]
  Evidence for the pathway: by sequence model

Sub-pathway: sirohydrochlorin from precorrin-2
Step 1 of 1: Siroheme synthase, gene cysG (Tgr7_2173), UniProt B8GUD3, EC 2.1.1.107, 1.3.1.76, 4.99.1.4
  uroporphyrinogen III + 2 S-adenosyl-L-methionine = precorrin-2 + 2 S-adenosyl-L-homocysteine + H(+) [RHEA:32459]
  precorrin-2 + NAD(+) = sirohydrochlorin + NADH + 2 H(+) [RHEA:15613]
  siroheme + 2 H(+) = sirohydrochlorin + Fe(2+) [RHEA:24360]
  Function: Multifunctional enzyme that catalyzes the SAM-dependent methylations of uroporphyrinogen III at position C-2 and C-7 to form precorrin-2 via precorrin-1. Then it catalyzes the NAD-dependent ring dehydrogenation of precorrin-2 to yield sirohydrochlorin. Finally, it catalyzes the ferrochelation of sirohydrochlorin to yield siroheme.
  Evidence for the pathway: by sequence model

Sub-pathway: siroheme from sirohydrochlorin
Step 1 of 1: Siroheme synthase, gene cysG (Tgr7_2173), UniProt B8GUD3, EC 2.1.1.107, 1.3.1.76, 4.99.1.4
  uroporphyrinogen III + 2 S-adenosyl-L-methionine = precorrin-2 + 2 S-adenosyl-L-homocysteine + H(+) [RHEA:32459]
  precorrin-2 + NAD(+) = sirohydrochlorin + NADH + 2 H(+) [RHEA:15613]
  siroheme + 2 H(+) = sirohydrochlorin + Fe(2+) [RHEA:24360]
  Evidence for the pathway: by sequence model

Pathway: siroheme biosynthesis (porphyrin-containing compound metabolism) in Thioalkalivibrio sulfidiphilus (strain HL-EbGR7).
